iAM_Pk459: Fatty acid elongation
Organism: Plasmodium knowlesi strain H
2 reactions and 2 genes.
The model file names no subsystems; reactions are grouped by the subsystem or pathway that their identifiers have in BiGG, VMH, KEGG or MetaCyc, so a group may be only a fragment of its pathway.

1. Fatty acyl CoA synthase  n C160CoA, EC 2.3.1.86
   3 H+ + Malonyl CoA + 2 NADPH + Tetradecanoyl-CoA (n-C14:0CoA) -> CO2 + CoA + H2O + 2 NADP+ + Palmitoyl-CoA (n-C16:0CoA)  (cytosol)
   Genes: PKNH_0718000 or PKNH_1144300 or PKNH_0718000

2. Fatty acyl CoA synthase  n C180CoA, EC 2.3.1.86
   3 H+ + Malonyl CoA + 2 NADPH + Palmitoyl-CoA (n-C16:0CoA) -> CO2 + CoA + H2O + 2 NADP+ + Stearoyl-CoA (n-C18:0CoA)  (cytosol)
   Genes: PKNH_0718000 or PKNH_1144300 or PKNH_0718000

Genes: PKNH_0718000, PKNH_1144300